RFX5
Organism: Homo sapiens

Complexes listed under this subunit:
- RFXAP, RFX5 x2 [PDB, hu.MAP; PDB:2kw3]